Organism: Ogataea parapolymorpha (strain ATCC 26012 / BCRC 20466 / JCM 22074 / NRRL Y-7560 / DL-1) (Yeast) (Hansenula polymorpha)

Sub-pathway: alpha-D-mannose 1-phosphate from D-fructose 6-phosphate
Step 1 of 2: Mannose-6-phosphate isomerase, gene PMI40, UniProt Q8J093, EC 5.3.1.8
  D-mannose 6-phosphate = D-fructose 6-phosphate [RHEA:12356]
  Cofactors: Zn(2+)
  Location: Cytoplasm

Pathway: GDP-alpha-D-mannose biosynthesis (nucleotide-sugar biosynthesis) in Ogataea parapolymorpha (strain ATCC 26012 / BCRC 20466 / JCM 22074 / NRRL Y-7560 / DL-1) (Yeast) (Hansenula polymorpha).
